# 3-Bromo-2Z-heptenoic acid
KEGG compound C13793
Also called: 3-Bromo-2Z-heptenoate; (2Z)-3-Bromoheptenoic acid

[Properties]
Formula: C7H11BrO2
Exact mass: 205.9942
Mol weight: 207.06

[Classification]
Lipids > FA  Fatty acyls > FA01 Fatty Acids and Conjugates > FA0109 Halogenated fatty acids

[Cross-references]
PubChem: 854038
ChEBI: 34329
LIPIDMAPS: LMFA01090001
NIKKAJI: J2.786.442B
